SLC38A7 (Homo sapiens): relations recorded in Comparative Toxicogenomics Database
This database curates links between chemicals and genes. Its gene-to-gene pairs are inferred by rule, often only because both genes are linked to the same chemical, so the cited papers may not show a direct effect.

SLC38A7 has its expression controlled by INS [PMID 28628672].
SLC38A7 is affected by 3-isobutyl-1-methyl-7H-xanthine [PMID 28628672]; 4,4'-sulfonyldiphenol [PMID 31601247]; Aflatoxin B2 alpha [PMID 30157460]; CD437 [PMID 12958071]; aflatoxin B1 [PMID 30157460]; benzo[a]pyrene [PMID 27901495, 30157460]; bisphenol A [PMID 28628672, 29275510, 31601247]; caffeine [PMID 35688186]; cyclosporin A [PMID 20106945]; dexamethasone [PMID 28628672]; dicrotophos [PMID 28302478]; doxorubicin [PMID 29803840]; indometacin [PMID 28628672]; methyl methanesulfonate [PMID 23649840, 26011545]; silicon dioxide [PMID 25895662]; sunitinib [PMID 31533062]; valproic acid [PMID 23179753].